Caption: The comparison of ranked gene expression levels (top cell) with ranked fluxes from rMeCBM (left bottom cell) and rMeCBMx-HPCOF (right bottom cell) as shown in the heatmap; the color represents relative levels of gene expression and fluxes with a score of 0–1. The improvement of rMeCBMx-HPCOF prediction is linked to (I) carbon substrates supply via pentose phosphate pathway, (II) TCA cycle and glycolysis, (III) carbon precursors for alanine biosynthesis.
Paper: Transcriptome integrated metabolic modeling of carbon assimilation underlying storage root development in cassava. Ratchaprapa Kamsen, et al. Sci Rep. 2021;11:8758. PMC8062692, F6
Pathway figure: Transcriptome integrated metabolic modeling of carbon assimilation underlying storage root development in cassava
